Insrr (MGI:MGI:1346037)
GO-CAM causal activity model. Organism: Mus musculus.

Annotated activities:
- Insrr acts causally upstream of or within male sex determination [mutant phenotype: PMID 14628051]
Other statements:
- Insrr (part of signaling receptor complex) [sequence orthology: PMID 23382219]